# Cntn1+Cntnap1
Organism: Mus musculus

Ligands in cell-cell communication lists:
- Nfasc (Neurofascin): listed by CellChatDB v2, LIANA mouse consensus; CNTN signalling; cell-cell contact; KEGG: mmu04514